3,3'-dichlorobisphenol A
Homo sapiens, Comparative Toxicogenomics Database, MeSH C534679

3,3'-dichlorobisphenol A results in increased activity of protein:
- NR1I3 (PMID 28927721)
